ENO3 (Homo sapiens): relations recorded in Recon X
Pathway Commons derived these pairs by rule from the database's reactions. Any PMIDs belong to those reactions, and may not test the pair.

ENO3 catalyses a step that follows the step catalysed by BPGM [PMID 5939, 254224, 6626557, 11506403, 21045285, 28245076 and 1 more]; NME1 [PMID 5939, 6626557, 8967971, 10585400]; NME1-NME2 [PMID 5939, 6626557, 8967971, 10585400]; NME2 [PMID 5939, 6626557, 8967971, 10585400]; NME3 [PMID 5939, 6626557, 8967971, 10585400]; NME4 [PMID 5939, 6626557, 8967971, 10585400]; NME5 [PMID 5939, 6626557, 8967971, 10585400]; NME6 [PMID 5939, 6626557, 8967971, 10585400]; NME7 [PMID 5939, 6626557, 8967971, 10585400]; PCK1 [PMID 5939, 2981716, 6626557, 8325643, 11506403, 13438893 and 3 more]; PGAM1 [PMID 5939, 254224, 2462567, 2543188, 2846554, 3208766 and 10 more]; PKLR [PMID 5939, 6626557, 8967971, 10585400]; PKM [PMID 5939, 6626557, 8967971, 10585400].
ENO3 catalyses a step that precedes the step catalysed by BPGM [PMID 5939, 254224, 6626557, 11506403, 21045285, 28245076 and 1 more]; NANS [PMID 5939, 2462567, 3208766, 3529090, 4413246, 6626557 and 3 more]; NME1 [PMID 5939, 6626557, 8967971, 10585400]; NME1-NME2 [PMID 5939, 6626557, 8967971, 10585400]; NME2 [PMID 5939, 6626557, 8967971, 10585400]; NME3 [PMID 5939, 6626557, 8967971, 10585400]; NME4 [PMID 5939, 6626557, 8967971, 10585400]; NME5 [PMID 5939, 6626557, 8967971, 10585400]; NME6 [PMID 5939, 6626557, 8967971, 10585400]; NME7 [PMID 5939, 6626557, 8967971, 10585400]; PGAM1 [PMID 5939, 254224, 2543188, 6626557, 11506403, 28245076 and 1 more]; PKLR [PMID 5939, 1896471, 2040271, 2462567, 3126495, 3208766 and 12 more]; PKM [PMID 5939, 1854723, 1896471, 2040271, 2462567, 3126495 and 13 more]; TMEM54 [PMID 5939, 6626557].
ENO3 controls consumption of 2-phosphonato-D-glycerate(3-) [PMID 5939, 2462567, 3208766, 3529090, 4413246, 6626557 and 2 more]; phosphoenolpyruvate [PMID 5939, 6626557].
ENO3 controls production of 2-phosphonato-D-glycerate(3-) [PMID 5939, 6626557, 11506403]; phosphoenolpyruvate [PMID 5939, 6626557].